# Phosphoribosylamine--glycine ligase (purD, b4005, UniProt P15640); also called GARS, Glycinamide ribonucleotide synthetase, Phosphoribosylglycinamide synthetase

Organism: Escherichia coli K-12 MG1655
EC: 6.3.4.13
General function: Involved in ATP binding
Specific function: ATP + 5-phospho-D-ribosylamine + glycine = ADP + phosphate + N(1)-(5-phospho-D-ribosyl)glycinamide

## Reactions
5-Phosphoribosylamine + Glycine + Adenosine triphosphate => N1-(5-phospho-β-D-ribosyl)glycinamide + Phosphate + Adenosine diphosphate + Hydrogen ion + ADP

## Pathways
Thiamin diphosphate biosynthesis (PW002028); purine nucleotides de novo biosynthesis (PW000910); purine nucleotides de novo biosynthesis 1435709748 (PW000960); purine nucleotides de novo biosynthesis 2 (PW002033)

## Metabolites
5'-Phospho-ribosylglycinamide; 5-Phosphoribosylamine; Adenosine triphosphate; ADP; Glycine; Glycineamideribotide; Hydrogen ion; Inorganic phosphate; N1-(5-phospho-β-D-ribosyl)glycinamide; Phosphate

## Gene Ontology
Function: adenyl nucleotide binding; adenyl ribonucleotide binding; ATP binding; binding; catalytic activity; ligase activity; ligase activity, forming carbon-nitrogen bonds; nucleoside binding; phosphoribosylamine-glycine ligase activity; purine nucleoside binding
Process: cellular aromatic compound metabolic process; cellular metabolic process; metabolic process; nucleobase metabolic process; purine base biosynthetic process; purine base metabolic process

## References
PMID 2687276, PMID 8265357, PMID 9278503, PMID 2182115, PMID 16738553, PMID 9843369